3,5-dimethoxy-4'-hydroxystilbene
Rattus norvegicus, Comparative Toxicogenomics Database, MeSH C506282

Effects on cell and tissue processes:
- 3,5-dimethoxy-4'-hydroxystilbene inhibits the reaction [iron(II)-ascorbic acid complex results in increased lipid oxidation], in Microsomes, Liver (PMID 11316812)
- 3,5-dimethoxy-4'-hydroxystilbene inhibits the reaction [[iron(II)-ascorbic acid complex results in increased lipid oxidation] which results in increased abundance of Thiobarbituric Acid Reactive Substances], in Microsomes, Liver (PMID 11316812)
